MNXR106987: R01427

Reaction: 3-hydroxybenzoate = benzoate
Not balanced or not checked.
Compounds:
- 3-hydroxybenzoate (MNXM1091763; chebi:16193), C7H5O3, charge -1, SMILES O=C([O-])C1=CC=CC(O)=C1
- benzoate (MNXM217; chebi:16150), C7H5O2, charge -1, SMILES O=C([O-])C1=CC=CC=C1

The same reaction in each source database:
- KEGG R01427: Benzoate <=> 3-Hydroxybenzoate
- ModelSEED rxn01040 (R01427): Benzoate = 3-Hydroxybenzoate
